ADP-L-glycero-beta-D-manno-heptose biosynthesis in Haemophilus influenzae (strain 86-028NP)

Class: Nucleotide-sugar biosynthesis

Sub-pathway: ADP-L-glycero-beta-D-manno-heptose from D-glycero-beta-D-manno-heptose 7-phosphate
Step 1 of 4: Bifunctional protein HldE, gene hldE (NTHI1607), UniProt Q4QKN8, EC 2.7.1.167, 2.7.7.70
  D-glycero-beta-D-manno-heptose 7-phosphate + ATP = D-glycero-beta-D-manno-heptose 1,7-bisphosphate + ADP + H(+) [RHEA:27473]
  D-glycero-beta-D-manno-heptose 1-phosphate + ATP + H(+) = ADP-D-glycero-beta-D-manno-heptose + diphosphate [RHEA:27465]
  Evidence for the pathway: by sequence model
Step 3 of 4: Bifunctional protein HldE, gene hldE (NTHI1607), UniProt Q4QKN8, EC 2.7.1.167, 2.7.7.70
  D-glycero-beta-D-manno-heptose 7-phosphate + ATP = D-glycero-beta-D-manno-heptose 1,7-bisphosphate + ADP + H(+) [RHEA:27473]
  D-glycero-beta-D-manno-heptose 1-phosphate + ATP + H(+) = ADP-D-glycero-beta-D-manno-heptose + diphosphate [RHEA:27465]
  Function: Catalyzes the phosphorylation of D-glycero-D-manno-heptose 7-phosphate at the C-1 position to selectively form D-glycero-beta-D-manno-heptose-1,7-bisphosphate.
  Function: Catalyzes the ADP transfer from ATP to D-glycero-beta-D-manno-heptose 1-phosphate, yielding ADP-D-glycero-beta-D-manno-heptose.
  Evidence for the pathway: by sequence model
Step 4 of 4: ADP-L-glycero-D-manno-heptose-6-epimerase, gene hldD (NTHI1278), UniProt Q4QLI0, EC 5.1.3.20
  ADP-D-glycero-beta-D-manno-heptose = ADP-L-glycero-beta-D-manno-heptose [RHEA:17577]
  Cofactors: NADP(+)
  Function: Catalyzes the interconversion between ADP-D-glycero-beta-D-manno-heptose and ADP-L-glycero-beta-D-manno-heptose via an epimerization at carbon 6 of the heptose.
  Evidence for the pathway: by sequence model
